cis-19-cis-37-C56oyl-ACP (cpd16913) in ModelSEED biochemistry

formula C67H127N2O8PRS, charge -1, mass 1151.0

Formed in:
- 8 NADH + 8 NADPH + 16 H+ + 8 Malonyl-acyl-carrierprotein- + cis-19-cis-37-C38oyl-ACP <=> 8 H2O + 8 NAD + 8 NADP + 8 CO2 + 8 ACP + cis-19-cis-37-C56oyl-ACP (rxn13458)
Consumed in:
- H2O + S-Adenosyl-L-methionine + cis-19-cis-37-C56oyl-ACP <=> S-Adenosyl-homocysteine + H+ + cis-37-C57oyl-ACP (rxn13490)